Transcription factor: PAX8 (paired box 8)
Species: Homo sapiens
Database: OmniPath curated transcription factor targets

Targets, with the resources that list them (13):
- E2F1 (E2F transcription factor 1): CollecTRI, DoRothEA, ExTRI, IntAct, NTNU.Curated, TRRUST; PMID 21602887
- F2R (coagulation factor II thrombin receptor): CollecTRI, DoRothEA, HTRI, HTRIdb; PMID 18632625
- L1CAM (L1 cell adhesion molecule): CollecTRI, DoRothEA, ExTRI, HTRI, HTRIdb; PMID 21097529
- NCAM1 (neural cell adhesion molecule 1): CollecTRI, DoRothEA, ExTRI, ReMap, RegNetwork, TRED, TRRUST; PMID 8071351
- SLC3A1 (solute carrier family 3 member 1): CollecTRI, DoRothEA, SIGNOR, TRRUST; PMID 15673291
- SLC5A5 (solute carrier family 5 member 5): CollecTRI, DoRothEA, DoRothEA-A, ExTRI, NTNU.Curated, RegNetwork, SIGNOR, TFactS, TFe, TRED, TRRUST; PMID 11573135, 14623893, 14630715, 15961562, 17614769, 18202153, 20667985, 22531031
- TERT (telomerase reverse transcriptase): CollecTRI, DoRothEA, DoRothEA-A, ExTRI, HTRI, HTRIdb, TFe; PMID 18632625
- TG (thyroglobulin): ARACNe-GTEx, CollecTRI, DoRothEA, DoRothEA-A, ExTRI, GEREDB, KEGG, NTNU.Curated, RegNetwork, SIGNOR, TFe, TRED, TRRUST; PMID 10499522, 10698164, 10807057, 10871399, 11069301, 11145590, 11325833, 11453662 and 18 more
- TP53 (tumor protein p53): CollecTRI, DoRothEA, ExTRI, FANTOM4, RegNetwork, TRED, TRRUST; PMID 8521821
- TPO (thyroid peroxidase): CollecTRI, DoRothEA, DoRothEA-A, ExTRI, GEREDB, RegNetwork, SIGNOR, TFe, TRED; PMID 10698164, 11923479, 1508216, 15356023, 16007137, 17182173, 21833035, 24380675 and 6 more
- TSHR (thyroid stimulating hormone receptor): ARACNe-GTEx, CollecTRI, DoRothEA, ExTRI, TRRUST; PMID 15929662, 17614769
- WNT4 (Wnt family member 4): ORegAnno; PMID 25270402
- WT1 (WT1 transcription factor): CollecTRI, DoRothEA, DoRothEA-A, ExTRI, FANTOM4, PAZAR, RegNetwork, TFe, TRED, TRRUST; PMID 15961562, 8414514, 8861958, 9388203
